A compound

## Properties
Formula: C22H32O6
Exact mass: 392.2199
Mol weight: 392.48

## Classification
Phytochemical compounds > Terpenoids > Diterpenoids (C20) > Kaurenes

This compound is Isodomedin.
KEGG compound C09115

## Cross-references
CAS: 39388-61-9
PubChem: 11307
KNApSAcK: C00003442
NIKKAJI: J16.501H
